β-N-acetylglucosaminylglycopeptide β-1,4-galactosyltransferase (EC 2.4.1.38): catalytic mechanism

Beta-1,4-galactosyltransferase-1 (Gal-T1) is a Golgi resident type II protein that catalyses the transfer of galactose from UDP-Gal to N-acetylglucosamine in the presence of Mg2+, forming the product N-acetyl-lactosamine. The 1-4- galactosyltransferase (Gal-T) family, consists of at least seven members, including Gal-T1, with a 25 to 55% sequence homology. These enzymes are expressed in different tissues and show differences in the oligosaccharide acceptor specificity.
Reference protein: Beta-1,4-galactosyltransferase 1, B4GALT1 (P08037) of Bos taurus (Bovine)
Reaction: N-acetyl-beta-D-glucosaminide (CHEBI:61631) + UDP-alpha-D-galactose(2-) (CHEBI:66914) => beta-D-galactosyl-(1->4)-N-acetyl-beta-D-glucosaminide (CHEBI:133507) + UDP(3-) (CHEBI:58223) + hydron (CHEBI:15378)

Catalytic residues:
- Met344 (Met344 in PDB 1fr8 chain A, CATH 3.90.550.10): metal ligand
- Arg349 (Arg349 in PDB 1fr8 chain A, CATH 3.90.550.10): electrostatic stabiliser, hydrogen bond donor
- Trp314 (Trp314 in PDB 1fr8 chain A, CATH 3.90.550.10): electrostatic stabiliser, hydrogen bond donor
- His347 (His347 in PDB 1fr8 chain A, CATH 3.90.550.10): metal ligand
- Asp254 (Asp254 in PDB 1fr8 chain A, CATH 3.90.550.10): metal ligand
- Asp252 (Asp252 in PDB 1fr8 chain A, CATH 3.90.550.10): electrostatic stabiliser, hydrogen bond acceptor, hydrogen bond donor
- Glu317 (Glu317 in PDB 1fr8 chain A, CATH 3.90.550.10): electrostatic stabiliser, hydrogen bond acceptor
- Asp318 (Asp318 in PDB 1fr8 chain A, CATH 3.90.550.10): activator, electrostatic stabiliser, proton acceptor, proton donor

Mechanism proposal 1 (rating 3 of 3): The reaction proceeds in an SN2 type mechanism via the formation of an oxocarbenium ion-like transition state. As the acceptor glucose molecule binds to the enzyme-Mn(II)-UDP-Gal-N-acetylglucosamine complex, the O4 atoms of the glucose forms a strong hydrogen bond with the side chain carboxylate group of Asp318. Due to the presence of the negatively charged carboxylate group, the O4 hydroxyl hydrogen atom is stripped from the acceptor sugar, creating a negative charge on the O4 oxygen. A conformation change in the Gal-N- acetylglucosamine moiety from 4-C-1 to 4-H-3, induced by the developing charge on O4, initiates cleavage of the Gal-N- acetylglucosamine unit form UDP-Gal-N- acetylglucosamine. This elimination is facilitated by the divalent Mn cation which neutralises the negative charge on the UDP. The change in puckering positions the positively charged C1 atom of the Gal-N- acetylglucosamine moiety in-line and in close proximity with the negatively charged O4 oxygen of the sugar acceptor, thus activating the formation of the disaccaride unit.
Step 1. Asp318 acts as a general base and abstracts a proton from the O4 hydroxyl, resulting in an increase in its nucleophilicity to attack C1 on UDP-galactose.
Step 2. Asp318 is deprotonated by a water molecule to regenerate active site.
Chemical components: inferred reaction step, overall product formed, bimolecular nucleophilic substitution, native state of enzyme regenerated, overall reactant used, proton transfer
References: Structure and catalytic cycle of β-1,4-galactosyltransferase (PMID:15465321); Structural Snapshots of β-1,4-Galactosyltransferase-I Along the Kinetic Pathway (PMID:16497331); Hybrid quantum mechanical/molecular mechanical investigation of the beta-1,4-galactosyltransferase-I mechanism. (PMID:19627105)
